Relations of Homo sapiens alpha-N-Acetyl-D-glucosaminyl-(1->4)-beta-D-glucuronosyl-(1->3)-beta-D-galactosyl-(1->3)-beta-D-galactosyl-(1->4)-beta-D-xylosylproteoglycan in HumanCyc, through Pathway Commons
Pathway Commons derived these pairs by rule from the database's reactions. Any PMIDs belong to those reactions, and may not test the pair.

alpha-N-Acetyl-D-glucosaminyl-(1->4)-beta-D-glucuronosyl-(1->3)-beta-D-galactosyl-(1->3)-beta-D-galactosyl-(1->4)-beta-D-xylosylproteoglycan is used to produce UDP(3-).
alpha-N-Acetyl-D-glucosaminyl-(1->4)-beta-D-glucuronosyl-(1->3)-beta-D-galactosyl-(1->3)-beta-D-galactosyl-(1->4)-beta-D-xylosylproteoglycan reacts with UDP-alpha-D-glucuronate(3-).